Organism: Homo sapiens
Source: UniProt keyword, keyword

Members (4):
- CSN1S1, CSN2, CSN3, LALBA

Category: Milk protein